Pathway figure: C-type lectin receptor (CLR) signaling in fungal recognition
Paper: Regulation of C-Type Lectin Receptor-Mediated Antifungal Immunity. Juan Tang, et al. Front Immunol. 2018;9:123. PMC5799234, F1
Text mining of the figure suggests these Homo sapiens genes: TLR4, TLR2, MYD88, SYK, RASGRF1, RAF1, CARD9, BCL10, NLRP3, IRF3, MALT1, IL1B

Caption: C-type lectin receptor (CLR) signaling in fungal recognition. Schematic representation of the transmembrane CLRs associated with antifungal immunity and their intracellular-signaling networks. The recognition of fungal components by several CLRs, including Dectin-1, Dectin-2, Dectin-3, macrophage-inducible C-type lectin (Mincle), and dendritic cell-specific ICAM3-grabbing non-integrin (DC-SIGN), induces downstream signaling via Syk-dependent and Raf-1-dependent pathways to mediate antifungal immunity. Dectin-1 homodimers, Dectin-2-Dectin-3 heterodimers, and Mincle-Dectin-3 heterodimers couple with immunoreceptor tyrosine-based activation motif (ITAM)-like and FcR-γ-associated ITAM motifs, respectively, to recruit Syk to initiate downstream signaling, which leads to reactive oxygen species (ROS) production and caspase activation and recruitment domain-containing protein 9 (CARD9)/Bcl-10/MALT1 complex-mediated activation of NF-κB pathway. ROS triggers NLRP3 inflammasome assembly and activation, which cleave pro-IL-1β and pro-IL-18 into mature forms to elicit protective roles in anti-fungi immunity. Dectin-1-signaling pathway also induces Syk-dependent activation of Ras-GRF1, which recruits H-Ras via the CARD9 adaptor and ultimately leads to extracellular signal-regulated protein kinase (ERK) activation. Furthermore, signaling by Syk results in nuclear factor of activated T cells (NF-AT) activation in a calcineurin-dependent fashion, which integrates with NF-κB signaling to regulate gene transcription. Moreover, Dectin-1-signaling activation seems to be essential for the formation of noncanonical caspase-8 inflammasome, which is responsible for active IL-1β production.
